Corneal dystrophy
Organism: Homo sapiens
Source: UniProt keyword, keyword

Members (22):
1. AGBL1, CHST6, COL8A2, CYP4V2, DCN, GRHL2, GSN, KRT12, KRT3, LCAT, MBNL1, MCOLN1, OVOL2, PIKFYVE, PRDX3, SLC4A11, TACSTD2, TCF4, TGFBI, UBIAD1, VSX1, ZEB1